The effects of EC‐EVs in sepsis‐related ALI/ARDS
Endothelial cell‐derived extracellular vesicles expressing surface VCAM1 promote sepsis‐related acute lung injury by targeting and reprogramming monocytes. Lu Wang, et al. J Extracell Vesicles. 2024 Mar 15;13(3). PMC10943178, F10

Schematic illustration of the effects of EC‐EVs in sepsis‐related ALI/ARDS. In extra‐pulmonary sepsis, the number of VCAM1+ EVs released by endothelial cells was increased, and they were preferentially taken up by monocytes in the lung. VCAM1, highly expressed on these EVs, activates the NF‐κB pathway by acting on ITGA4, thus promoting the differentiation of monocytes into M1‐type macrophages. The latter secreted much proinflammatory cytokines and chemokines, recruiting more inflammatory cells to amplify the inflammatory response and further exacerbate ALI. EC: endothelial cell; Mo: monocyte; PMN: polymorphonuclear neutrophil; RBC: red blood cell; Mo‐Mφ: monocyte‐derived macrophage; TR‐Mφ: tissue resident macrophages; MVB: multivesicular body

Text mining of the figure suggests these Homo sapiens genes: VCAM1, ITGA4, CD80, CD86
